Gene set: 13-LOX_AND_13-HPL_PATHWAY
Species: Arabidopsis thaliana
Database: PlantGSEA
Description: 13-LOX and 13-HPL pathway
Collection: other

Genes (7):
- HPL1 (hydroperoxide lyase 1)
- LOX1 (lipoxygenase 1)
- LOX2 (lipoxygenase 2)
- LOX3 (lipoxygenase 3)
- LOX4 (PLAT/LH2 domain-containing lipoxygenase family protein)
- LOX5 (PLAT/LH2 domain-containing lipoxygenase family protein)
- LOX6 (PLAT/LH2 domain-containing lipoxygenase family protein)
